Causal activity model. Organism: Mus musculus.

1. activity of Kcnq3 [mutant phenotype: PMID 26733196]
   occurs in: hair-down neuron [PMID 26733196]
   is causally upstream of or within action potential initiation [mutant phenotype: PMID 26733196]

2. activity of Kcnq3 [mutant phenotype: PMID 26733196]
   occurs in: hair-down neuron [PMID 26733196]
   is causally upstream of or within response to mechanical stimulus [mutant phenotype: PMID 26733196]

3. activity of Kcnq2 [mutant phenotype: PMID 26733196]
   occurs in: hair-down neuron [PMID 26733196]
   is causally upstream of or within response to mechanical stimulus [mutant phenotype: PMID 26733196]

4. activity of Kcnq2 [direct assay: PMID 26733196]
   occurs in: sensory neuron of dorsal root ganglion [PMID 26733196]

5. activity of Kcnq3 [direct assay: PMID 26733196]
   occurs in: sensory neuron of dorsal root ganglion [PMID 26733196]

6. activity of Kcnq2 [direct assay: PMID 26733196]
   occurs in: hair-down neuron [PMID 26733196]

7. activity of Kcnq3 [direct assay: PMID 26733196]
   occurs in: hair-down neuron [PMID 26733196]

8. activity of Kcnq3 [direct assay: PMID 26733196]
   occurs in: hair follicle [PMID 26733196]

9. activity of Kcnq3 [direct assay: PMID 26733196]
   occurs in: peripheral nerve [PMID 26733196]

Gene products: Kcnq2, Kcnq3

Model: Kcnq2, Kcnq3 mouse PMID:26733196